Connecting Cholesterol Efflux Factors to Lung Cancer Biology and Therapeutics
Connecting Cholesterol Efflux Factors to Lung Cancer Biology and Therapeutics. Maria Maslyanko, et al. Int J Mol Sci. 2021 Jul;22(13):7209. PMC8268178, F2

The connection between TTF-1 and ABCA1. ABCA1 has been shown to be negatively regulated through miRNAs including miR-33a, miR-200-3p, and miR-106a. Lai et al. suggested that TTF-1, miR-33a, and ABCA1 may form an incoherent feed-forward loop (TTF-1 → ABCA1; TTF-1 → miR-33a—|ABCA1) []. Treatment with Valproic Acid (VPA) enhanced cisplatin sensitivity of non-small-cell lung cancer (NSCLC) cells via HDAC2 mediated down-regulation of ABCA1. Efatutazone treatment increased mRNA and protein expression of PPAR-gamma, LxR-alpha and ABCA1, suggesting that Efatutazone functions through PPAR-gamma/LxR-alpha/ABCA1 pathway. cAMP also can regulate ABCA1 expression. The fact that TTF-1 is a lung lineage master regulator highlights the fact that cholesterol efflux factors may be regulated in a tissue-specific manner.
